Curated chemical-gene interactions, Comparative Toxicogenomics Database
Organism: Danio rerio

Interactions in context:
- the compound inhibits the reaction [[6-fluorotestosterone co-treated with Norgestrel] binds to and results in increased activity of AR protein] (PMID 33049310)
- the compound binds to and results in increased activity of ESR1 protein (PMID 33049310)
- the compound binds to and results in increased activity of ESR2A protein (PMID 33049310)
- the compound binds to and results in increased activity of ESR2B protein (PMID 33049310)
- the compound binds to and results in decreased activity of THRB protein (PMID 33049310)

Compound: tri-(2-ethylhexyl)trimellitate (MeSH C036101)
